Biosynthesis of LANII-734 in Peptostreptococcaceae    bacterium AS15

Organism: Peptostreptococcaceae    bacterium AS15 (NCBI taxon 936556)
Biosynthetic class: ribosomal, RiPP (RiPP type Lanthipeptide)
Locus: ALJM01000003.1, positions 1-13679. Evidence linking the locus to the compound: Heterologous expression [doi:10.1002/bip.22326]; Correlation of genomic and metabolomic data [doi:10.1002/bip.22326]
Annotation: completeness complete, quality low, entry pending.

Compounds
- LANII-734: structure evidence: MS/MS [doi:10.1002/bip.22326]

Genes, in cluster order
- HMPREF1142_0710 (EJP26158.1; 163 aa, - strand): DDE family endonuclease. predicted role: other
- HMPREF1142_0711 (EJP26068.1; 167 aa, - strand): winged helix-turn helix
- feoB (HMPREF1142_0712, EJP26177.1; 726 aa, - strand): ferrous iron transport protein B. predicted role: other
- HMPREF1142_0713 (EJP26166.1; 72 aa, - strand): FeoA domain protein
- HMPREF1142_0714 (EJP26090.1; 72 aa, - strand): FeoA domain protein
- ggt (HMPREF1142_0715, EJP26201.1; 572 aa, - strand): gamma-glutamyltransferase. predicted role: biosynthetic, additional; EC 2.3.2.2
- HMPREF1142_0716 (EJP26207.1; 208 aa, + strand): transcriptional regulator, TetR family. predicted role: regulatory
- HMPREF1142_0717 (EJP26284.1; 416 aa, + strand): transporter, major facilitator family protein. predicted role: transport
- HMPREF1142_0718 (EJP26146.1; 199 aa, - strand): flavodoxin
- HMPREF1142_0719 (EJP26188.1; 367 aa, - strand): alpha/beta hydrolase family protein
- HMPREF1142_0720 (EJP26054.1; 377 aa, - strand): flavodoxin

References: doi:10.1002/bip.22326